Ubiquitination and degradation of NFE2L2/NRF2 by KEAP1 in absence of stress (Human).
Organism: Homo sapiens
Type: Gene Ontology causal activity model
Gene products: CUL3, KEAP1, NFE2L2, RBX1

Activities:
1. ubiquitin ligase complex scaffold activity, enabled by CUL3 [PMID 15601839]
   occurs in: cytoplasm [PMID 28395323]
   part of: proteasome-mediated ubiquitin-dependent protein catabolic process [PMID 15601839]
   directly positively regulates (+) step 2 (KEAP1 ubiquitin-like ligase-substrate adaptor activity) [PMID 15601839]

2. ubiquitin-like ligase-substrate adaptor activity, enabled by KEAP1 [PMID 15601839]
   input: NFE2L2 [PMID 15601839]
   occurs in: cytoplasm [PMID 15601839]
   part of: proteasome-mediated ubiquitin-dependent protein catabolic process [PMID 15601839]
   directly positively regulates (+) step 3 (RBX1 ubiquitin protein ligase activity) [PMID 15601839]

3. ubiquitin protein ligase activity, enabled by RBX1 [PMID 15601839]
   input: NFE2L2 [PMID 15601839]
   occurs in: cytoplasm [PMID 27708159]
   part of: proteasome-mediated ubiquitin-dependent protein catabolic process [PMID 15601839]
   directly negatively regulates (-) step 4 (NFE2L2 DNA-binding transcription factor activity) [PMID 15601839]

4. DNA-binding transcription factor activity, enabled by NFE2L2 [PMID 20452972]
   occurs in: nucleus [PMID 15601839]
   part of: response to oxidative stress [PMID 36075446]